POLR2J (polymerase (RNA) II (DNA directed) polypeptide J, 13.3kDa)
Signalling relations curated in SPIKE. Organism: Homo sapiens.

- Member of: RNA Polymerase II holoenzyme complex (unphosphoryl (complex); RNA Polymerase II holoenzyme complex (hypophosphor (complex); RNA polymerase II (complex)
- Interacts with: MED10 (Y2H) [PMID 17145710]; AATF (Y2H) [PMID 10783144]; MED19 (Y2H) [PMID 17145710]; MED29 (Y2H) [PMID 17145710]; MED9 (Y2H) [PMID 17145710]; MED26 (Y2H) [PMID 17145710]